Pathway figure: HDAC inhibitor AR42 interacts with pazopanib to kill trametinib/dabrafenib-resistant melanoma cells in vitro and in vivo
Paper: The HDAC inhibitor AR42 interacts with pazopanib to kill trametinib/dabrafenib-resistant melanoma cells in vitro and in vivo. Laurence Booth, et al. Oncotarget. 2017 Mar 7;8(10):16367-16386. PMC5369969, F14
Text mining of the figure suggests these Homo sapiens genes: SOD2, RAF1, TSC2, BAD, MTOR, MCL1, ULK1, BAX, BID, ATM, ATG13, HDAC6, HDAC2, HDAC5, HDAC10, HDAC11

Caption: As an HDAC inhibitor, AR42 causes DNA damage and causes inhibitory chaperone acetylation. Pazopanib, as a multi-kinase and chaperone inhibitor, also inhibits chaperone activities as well as many class III receptor tyrosine kinases. DNA damage causes activation of ATM. ATM signals to activate the AMPK. AMPK signaling inactivates RAPTOR and TSC2 resulting in the inactivation of mTORC1 and mTORC2. Downstream of mTOR is the kinase ULK-1; the drug combination via AMPK promotes ULK-1 S317 phosphorylation which activates the kinase; the drug combination via mTOR inactivation reduces ULK-1 S757 phosphorylation which also activates the kinase. Activated ULK-1 phosphorylates ATG13 which is the key gate-keeper step in permitting autophagosome formation. AR42-induced ATM signaling also acts to reduce the activities of multiple chaperone proteins. Reduced HSP90 and HSP70 function lowers the expression of all receptor tyrosine kinases and the activities of STAT3, STAT5, ERK1/2 and AKT that results in lower expression of ROS/RNS detoxifying enzymes such as TRX and SOD2. Reduced GRP78 function causes activation of PERK and subsequently eIF2α. Enhanced eIF2α signaling reduces the transcription of proteins with short half-lives such as c-FLIP-s, MCL-1 and BCL-XL, and enhances expression of Beclin1, DR4 and DR5. Thus the convergent actions of reduced HSP90 and HSP70 chaperone activity and eIF2α signaling lead to a profound reduction in the protein levels of c-FLIP-s, MCL-1 and BCL-XL which facilitates death receptor signaling through CD95, DR4 and DR5 to activate the extrinsic apoptosis pathway. Enhanced Beclin1 expression converges with elevated ATG13 phosphorylation to produce high levels of autophagosome formation that acts to reduce HDAC2/5/6/10/11 expression but also to stall autophagosome fusion with lysosomes and to stall autolysosome maturation, which likely through cytosolic cathepsin proteases converges with the extrinsic apoptosis pathway to cleave BID and cause mitochondrial dysfunction. Tumor cell killing downstream of the mitochondrion was mediated by AIF and not caspases 3/7. The tumoricidal actions of AIF were facilitated by reduced HSP70 functionality as this chaperone can sequester AIF in the cytosol and prevent its translocation to the nucleus.
